Organism: Escherichia coli K-12 MG1655
EC: 2.1.1.266
General function: rRNA base methylation
Specific function: Specifically methylates the adenine in position 2030 of 23S rRNA. Nascent 23S rRNA seems to be the natural substrate. Appears to be not necessary for ribosome assembly. Seems to be required for the utilization of extracellular DNA as the sole source of carbon and energy.

## Gene Ontology
Function: 23S rRNA (adenine(2030)-N(6))-methyltransferase activity; carbon utilization; RNA binding; rRNA (adenine-N6-)-methyltransferase activity; rRNA base methylation

Protein: Ribosomal RNA large subunit methyltransferase J (rlmJ, b3499, UniProt P37634)